MNXR113564: S-adenosyl-L-methionine:botryococcene C-methyltransferase

Reaction: 2 S-adenosyl-L-homocysteine + 2 H(+) + 3,20-dimethyl-1,2,21,22-tetradehydro-2,3,20,21-tetrahydrobotryococcene = 2 S-adenosyl-L-methionine + C30 botryococcene
Mass and charge balanced.
Compounds:
- S-adenosyl-L-homocysteine (MNXM1102167; chebi:57856), C14H20N6O5S, charge 0, SMILES NC1=NC=NC2=C1N=CN2[C@@H]1O[C@H](CSCC[C@H]([NH3+])C(=O)[O-])[C@@H](O)[C@H]1O
- H(+) (MNXM1; mnx:PROTON), H, charge 1, SMILES [H+]
- 3,20-dimethyl-1,2,21,22-tetradehydro-2,3,20,21-tetrahydrobotryococcene (MNXM741665; chebi:70865), C32H54, charge 0, SMILES C=C[C@@](C)(/C=C/[C@H](C)CC/C=C(\C)CCC(C)C(=C)C)CC/C=C(\C)CCC(C)C(=C)C
- S-adenosyl-L-methionine (MNXM1363767; chebi:59789), C15H23N6O5S, charge 1, SMILES C[S+](CC[C@H]([NH3+])C(=O)[O-])C[C@H]1O[C@@H](N2C=NC3=C2N=CN=C3N)[C@H](O)[C@@H]1O
- C30 botryococcene (MNXM730979; chebi:70786), C30H50, charge 0, SMILES C=C[C@@](C)(/C=C/[C@H](C)CC/C=C(\C)CCC=C(C)C)CC/C=C(\C)CCC=C(C)C
EC numbers: 2.1.1.263 (botryococcene C-methyltransferase)

The same reaction in each source database:
- KEGG R10199 (S-adenosyl-L-methionine:botryococcene C-methyltransferase): 2 S-Adenosyl-L-methionine + C30 Botryococcene <=> 2 S-Adenosyl-L-homocysteine + 3,20-Dimethyl-1,2,21,22-tetradehydro-2,3,20,21-tetrahydrobotryococcene
- MetaCyc RXN-13754: 2 S-adenosyl-L-methionine + C30 botryococcene => 3,20-dimethyl-1,2,21,22-tetradehydro-2,3,20,21-tetrahydrobotryococcene + 2 S-adenosyl-L-homocysteine + 2 H+
- Rhea 34655: C30 botryococcene + 2 S-adenosyl-L-methionine = 3,20-dimethyl-1,2,21,22-tetradehydro-2,3,20,21-tetrahydrobotryococcene + 2 S-adenosyl-L-homocysteine + 2 H(+)
- ModelSEED rxn40076 (S-adenosyl-L-methionine:botryococcene C-methyltransferase): 2 S-Adenosyl-L-methionine + C30 Botryococcene = 2 S-Adenosyl-homocysteine + 2 H+ + 3,20-Dimethyl-1,2,21,22-tetradehydro-2,3,20,21-tetrahydrobotryococcene
- ModelSEED rxn42390: 2 S-Adenosyl-L-methionine + C30 botryococcene = 2 S-Adenosyl-homocysteine + 2 H+ + dimethylbotryococcene
